# Deoxymyxol
KEGG compound C15933

Properties
* Formula: C40H56O2
* Exact mass: 568.4280
* Mol weight: 568.87

Reactions
* gamma-Carotene <=> Deoxymyxol (R07552)
* Deoxymyxol <=> (2'S)-Deoxymyxol 2'-(2,4-di-O-methyl-alpha-L-fucoside) (R07553)

Classification
* Lipids > PR  Prenol lipids > PR01 Isoprenoids > PR0107 C40 isoprenoids (tetraterpenes)

Cross-references
* PubChem: 47205251
* ChEBI: 80188
* LIPIDMAPS: LMPR01070185
* NIKKAJI: J2.797.012E
